Pathway figure: Hippo signaling and YAP phosphorylation and translocation
Paper: Yes-associated protein (YAP) in pancreatic cancer: at the epicenter of a targetable signaling network associated with patient survival. Enrique Rozengurt, et al. Signal Transduct Target Ther. 2018;3:11. PMC5908807, F1
Automatic matches of the figure's words to Homo sapiens gene names (unchecked): MAP4, LATS1, LATS2

Caption: Hippo signaling phosphorylates YAP and regulates its nuclear/cytoplasmic distribution. When Hippo signaling is active (e.g., in response to cell density, polarity signals, or mechanical cues) the Mst1/2 kinases, in complex with Sav1, phosphorylate and activate Lats1/2 in complex with its regulatory protein MOB1/2. In addition to Mst1/2, MAP4Ks act as alternative kinases that phosphorylate Lats1/2. In turn, Lats1/2 phosphorylates YAP on highly conserved residues (in red) located within a consensus sequence that is phosphorylated by Lats1/2 (HXRXXS). The phosphorylation of YAP at Ser-127 promotes its cytoplasmic retention, whereas phosphorylation at Ser-397 induces degradation. When the Hippo pathway is off, YAP is dephosphorylated and translocated into the nucleus where YAP binds and activates the TEAD transcription factors and stimulates the expression of multiple genes. Additional details are provided in the text
